Pathway figure: Evolutionary divergence in tryptophan (Trp)-derived secondary metabolic pathways between Arabidopsis and Brassica crops
Paper: WRKYs as regulatory hubs of secondary metabolic networks: Diverse inducers and distinct responses. Yuanyuan Li, et al. Plant Commun. 2025 Sep 08;6(9). PMC12447434, F4

Caption: Evolutionary divergence in tryptophan (Trp)-derived secondary metabolic pathways between Arabidopsis and Brassica crops.WRKY33 interacts with MYB51 to regulate the biosynthesis of indole-3-acetaldoxime (IAOx), a common precursor of indolic glucosinolates (IGSs), camalexin, and 4-hydroxy-indole-3-carbonylnitrile (4OH-ICN). In Arabidopsis, thick black arrows indicate the full preservation of these biosynthesis branches. In contrast, thick blue arrows represent the redirected metabolic flux in Brassica crops, where evolutionary processes have favored the retention of the IGS pathway as the primary defense route, while the camalexin and 4OH-ICN branches have been partially lost, as indicated by gray arrows with prohibition symbols. Despite this divergence, WRKY33 continues to regulate the IGS pathway in Brassica species, exemplified here by broccoli (Brassica oleracea var. italica), highlighting the conserved regulatory role of this transcription factor. Red arrows represent transcriptional activation; black lines ending in bars indicate repression. Abbreviations: IGS, indolic glucosinolates; 4OH-ICN, 4-hydroxy-indole-3-carbonylnitrile; camalexin, 3-thiazol-2′-yl-indole; CYP, cytochrome P450; IAOx, indole-3-acetaldoxime; IAN, indole-3-acetonitrile; I3M, 3-indolylmethyl glucosinolate; PAD3, PHYTOALEXIN DEFICIENT 3; ICN, indole-3-carbonylnitrile; 4OH-I3M, 4-hydroxy-I3M; 4MO-I3M, 4-methoxy-3-indolylmethyl glucosinolate
